Caption: Red boxes show disease susceptibility genes for BD associated with this pathway. This figure was created with BioRender.com.
Paper: The Roles of Monocytes and Macrophages in Behçet’s Disease With Focus on M1 and M2 Polarization. Lisa Hirahara, et al. Front Immunol. 2022;13:852297. PMC8963421, F2
Pathway figure: Roles of Monocytes and Macrophages in Behçet’s Disease With Focus on M1 and M2 Polarization
